Flavonoid biosynthesis in Komagataella pastoris
Subsystem of Irani2015 - Genome-scale metabolic model of P.pastoris N-glycosylation (BioModels BIOMD0000001096), a genome-scale metabolic model of Komagataella pastoris. It holds 2 reactions and 7 genes.

- 2-Oxoglutarate_C5H6O5 + Oxygen_O2 + Naringenin_C15H12O5 -> CO2_CO2 + Succinate_C4H6O4 + Dihydrokaempferol_C15H12O6 in the cytosol. flavanone,2-oxoglutarate:oxygen oxidoreductase (3-hydroxylating), encoded by PAS_chr3_0366.
- H+_H + NADPH_C21H30N7O17P3 + Dihydrokaempferol_C15H12O6 -> NADP+_C21H28N7O17P3 + cis-3,4-Leucopelargonidin_C15H14O6 in the cytosol. cis-3,4-leucopelargonidin:NADP+ 4-oxidoreductase, encoded by (PAS_chr3_0014) or (PAS_chr3_0446) or (PAS_chr3_0447) or (PAS_chr3_0448) or (PAS_chr3_0449) or (PAS_chr4_0336).